Bintrafusp alfa (USAN/INN)
KEGG drug D11893
Also called: Bintrafusp alfa (genetical recombination) (JAN)

Properties:
- Formula: C7780H12056N2092O2490S78
- Exact mass: 177125.9284
- Mol weight: 177236.73
- Type: Peptide
- Sequence: (Heavy chain) EVQLLESGGG LVQPGGSLRL SCAASGFTFS SYIMMWVRQA PGKGLEWVSS IYPSGGITFY ADTVKGRFTI SRDNSKNTLY LQMNSLRAED TAVYYCARIK LGTVTTVDYW GQGTLVTVSS ASTKGPSVFP LAPSSKSTSG GTAALGCLVK DYFPEPVTVS WNSGALTSGV HTFPAVLQSS GLYSLSSVVT VPSSSLGTQT YICNVNHKPS NTKVDKRVEP KSCDKTHTCP PCPAPELLGG PSVFLFPPKP KDTLMISRTP EVTCVVVDVS HEDPEVKFNW YVDGVEVHNA KTKPREEQYN STYRVVSVLT VLHQDWLNGK EYKCKVSNKA LPAPIEKTIS KAKGQPREPQ VYTLPPSREE MTKNQVSLTC LVKGFYPSDI AVEWESNGQP ENNYKTTPPV LDSDGSFFLY SKLTVDKSRW QQGNVFSCSV MHEALHNHYT QKSLSLSPGA GGGGSGGGGS GGGGSGGGGS GIPPHVQKSV NNDMIVTDNN GAVKFPQLCK FCDVRFSTCD NQKSCMSNCS ITSICEKPQE VCVAVWRKND ENITLETVCH DPKLPYHDFI LEDAASPKCI MKEKKKPGET FFMCSCSSDE CNDNIIFSEE YNTSNPD (Light chain) QSALTQPASV SGSPGQSITI SCTGTSSDVG GYNYVSWYQQ HPGKAPKLMI YDVSNRPSGV SNRFSGSKSG NTASLTISGL QAEDEADYYC SSYTSSSTRV FGTGTKVTVL GQPKANPTVT LFPPSSEELQ ANKATLVCLI SDFYPGAVTV AWKADGSPVK AGVETTKPSK QSNNKYAASS YLSLTPEQWK SHRSYSCQVT HEGSTVEKTV APTECS (Disulfide bridge: H22-H96, H147-H203, H223-L215, H229^H'229, H232-H'232, H264-H324, H370-H428, H'22-H'96, H'147-H'203, H'223-L'215, H'264-H'324, H'370-H'428, L22-L90, L138-L197, L'22-L'90, L'138-L'197)

Efficacy:
- Antineoplastic

Targets:
- PDL1 (CD274)
- TGFBR2

Pathways of the targets:
- Cytokine-cytokine receptor interaction (hsa04060)
- TGF-beta signaling pathway (hsa04350)
- Cell adhesion molecule (CAM) interaction (hsa04514)
- PD-L1 expression and PD-1 checkpoint pathway in cancer (hsa05235)

Class:
- Antineoplastic
- DG02938  Immune checkpoint inhibitor

Classification:
- Drug groups > Antineoplastic > DG02938  Immune checkpoint inhibitor
- Target-based classification of drugs > Protein kinases > Receptor serine/threonine kinases (RSTK) > TGFBR2 family > TGFBR2
- Target-based classification of drugs > Cell surface molecules and ligands > Other cell surface molecules > Immune checkpoints > PDL1 (CD274)

Comment:
- Bifunctional fusion protein

Cross-references:
- CAS: 1918149-01-5
- PubChem: 497620306
